Chloral hydrate (cpd04248) in ModelSEED biochemistry

formula C2H3Cl3O2, charge 0, mass 164.0; SMILES OC(O)C(Cl)(Cl)Cl; InChIKey RNFNDJAIBTYOQL-UHFFFAOYSA-N

KEGG C06899; MetaCyc CPD0-1476

Consumed in:
- Chloral hydrate => H2O + Chloral (rxn04904)
- NAD + Chloral hydrate => NADH + 2 H+ + Trichloroacetate (rxn04907, EC 1.2.1.5)
- NADH + H+ + Chloral hydrate => H2O + NAD + Trichloroethanol (rxn04908, EC 1.1.1.1)